Causal activity model. Organism: Mus musculus.

1. activity of Lipa [PMID 25450374]
   occurs in: liver [PMID 25450374]
   is causally upstream of or within cholesterol storage [PMID 25450374]
2. activity of Lipa [PMID 25450374]
   occurs in: small intestine [PMID 25450374]
   is causally upstream of or within cholesterol storage [PMID 25450374]
3. activity of Soat2 [PMID 25450374]
   occurs in: small intestine [PMID 25450374]
   is causally upstream of or within cholesterol storage [PMID 25450374]
4. activity of Soat2 [PMID 25450374]
   occurs in: liver [PMID 25450374]
   is causally upstream of or within cholesterol storage [PMID 25450374]

Gene products: Lipa, Soat2

Model: Lipa mouse PMID:25450374